Kyanoviridae phosphoribosylaminoimidazole synthetase
KEGG ortholog K27401

[Functional classification]
* KEGG Orthology (KO) > Not Included in Pathway or Brite > Unclassified: genetic information processing > Viral proteins
